Events in order:
1. Molecular initiating event: Binding of antagonist, PPAR alpha [molecular level]
2. Key event: stabilization, PPAR alpha co-repressor [molecular level]
3. Key event: Decreased, PPARalpha transactivation of gene expression [molecular level]
4. Key event: Fatty Acid Beta Oxidation, Decreased [molecular level]
5. Key event: Decreased, Ketogenesis (production of ketone bodies) [cellular level]
6. Key event: Not Increased, Circulating Ketone Bodies [tissue level]
7. Key event: Increased, Catabolism of Muscle Protein [organ level]
8. Adverse outcome: Decreased, Body Weight [individual level]

Causal links:
- Binding of antagonist, PPAR alpha -> stabilization, PPAR alpha co-repressor (adjacent, evidence high, quantitative understanding moderate)
- stabilization, PPAR alpha co-repressor -> Decreased, PPARalpha transactivation of gene expression (adjacent, evidence high, quantitative understanding moderate)
- Decreased, PPARalpha transactivation of gene expression -> Fatty Acid Beta Oxidation, Decreased (adjacent, evidence high, quantitative understanding high)
- Decreased, PPARalpha transactivation of gene expression -> Decreased, Ketogenesis (production of ketone bodies) (adjacent, evidence moderate, quantitative understanding moderate)
- Fatty Acid Beta Oxidation, Decreased -> Decreased, Ketogenesis (production of ketone bodies) (adjacent, evidence moderate, quantitative understanding low)
- Decreased, Ketogenesis (production of ketone bodies) -> Not Increased, Circulating Ketone Bodies (adjacent, evidence high, quantitative understanding moderate)
- Not Increased, Circulating Ketone Bodies -> Increased, Catabolism of Muscle Protein (adjacent, evidence moderate, quantitative understanding low)
- Increased, Catabolism of Muscle Protein -> Decreased, Body Weight (adjacent, evidence high, quantitative understanding high)

Prototypical stressors: GW6471; Nitrotoluenes (hypothesized binding); PPARalpha antagonists

Taxa (evidence): Mus musculus (high), Colinus virginianus (moderate), Pimephales promelas (low), Rattus norvegicus (moderate), Homo sapiens (high)
Life stages: Adult (high)
Sex: Female (high), Male (moderate)

Name: Antagonist binding to PPARα leading to body-weight loss
Adverse outcome pathway 6, AOP-Wiki. Short name: PPARα antagonism leading to body-weight loss
OECD status: WPHA/WNT Endorsed

Abstract:
The present AOP describes antagonistic chemical binding to the peroxisome proliferator-activated receptor α (PPARα) resulting in preferential binding a co-repressor to the overall PPARα signaling complex causing a chain of events that includes: antagonism of PPARα nuclear signaling, decreased transcriptional expression of PPARα-regulated genes that support energy metabolism, and inhibited metabolic energy production culminating with starvation-like weight loss. The AOP is likely to be synergized during fasting, starvation or malnutrition events. The MIE for this AOP involves antagonistic PPARα binding. The antagonist-binding to the PPARα regulatory complex causes the KE1, stabilization of co-repressor (SMRT or N-CoR) to PPARalpha ligand binding domain suppressing PPARα nuclear signaling (Nagy et al 1999, Xu et al 2002). PPARα is a transcriptional regulator for a variety of genes that facilitate systemic energy homeostasis (Mirza et al 2019, Kersten 2014, Evans et al 2004, Desvergne and Wahli 1999). As a result of the MIE and then KE1, the KE2 occurs where PPARalpha transactivation is inhibited for genes involved in the next 2 key events of the AOP: (KE3) decreased fatty acid beta oxidation (Desvergne and Wahili 1999, Kersten 2014, Dreyer et al 1992, Lazarow 1978, Brandt et al 1998; Mascaro et al 1998, Aoyama et al 1998, Gulick et al 1994, Sanderson et al 2008) and (KE4) decreased ketogenesis (Cahil 2006, Kersten et al 2014, Sengupta et al 2010, Desvergne and Wahli 1999). The KE3 results in decreased catabolism of very long chain fatty acids in peroxisomes and reduced catabolism of long, medium and short chain fatty acids in mitochondria reducing acetyl-CoA availability for use in oxidative phosphorylation-based ATP production (Evans et al 2004). KE2 (and also potentially KE3) can drive KE4 resulting in decreased potential to repackage energy substrates as ketone bodies to support systemic energy demands during periods where the systemic energy budget is negative (Badman et al 2007, Potthoff 2009; Muoio et al 2002). The KE5, no change or a decrease in circulating ketone bodies becomes critical during cellular energy deficit conditions, a state where ketogenesis is typically induced to increase circulating ketone bodies providing metabolic fuel to sustain energy homeostasis (Cahill 2006). Physiological studies of the progression of human starvation have demonstrated the critical importance of ketogenesis, especially production of β-hydroxybutyrate, for meeting systemic energy demands by supplementing glucose to sustain the energy requirements of the brain (Cahill 2006, Owen et al 2005). PPARα knock can inhibit ketogenesis from fatty acid substrates in fasted mice reducing β-hydroxybutyrate production causing hypoketonemia (Badman et al 2007, Le May et al 2000, Muoio et al 2002). Sustained negative energy budgets lead to KE6, an increase in muscle protein catabolism, with glutamine and alanine recycled for gluconeogenesis (Felig et al 1970A, Kashiwaya et al 1994). If ketogenesis from fatty acid substrates fails to meet cellular energy needs, gluconeogenesis from alternative substrates becomes necessary including (KE 6) muscle protein catabolism in situ supporting local muscle function and releasing glutamine (Marliss et al 1971) and alanine (Felig et al 1970A) for gluconeogenesis in kidney and liver to sustain systemic energy needs (Goodman et al 1966, Kashiwaya et al 1994, Cahill 2006). Finally, the AO of body-weight loss occurs, which within the context of dynamic energy budget theory, decreases energy allocations to organismal maturation and reproduction (Nisbet et al 2000) and has been demonstrated to negatively affect ecological fitness (Martin et al 1987).

Evidence for chemical initiation (Binding of antagonist, PPAR alpha):
Antagonist binding of GW6471 causing increased stabilization of the co-repressors SMRT and N-CoR to the PPARα ligand binding domain has been explicitly demonstrated through x-ray crystallography (Xu et al 2002).

Regulatory relevance (Decreased, Body Weight):
WWeight loss in wild populations has direct implications on fitness as demonstrated dynamic energy budget modeling (Nisbet et al 2000). Thus weight loss can be used as a metric for populations sustainability. For individuals, rapid weight loss of greater than 20% total body weight is considered indicative of a moribund condition in laboratory animals for many Institutional Animal Care and Use Committees as established by American Association for Laboratory Animal Science (https://www.aalas.org/iacuc#.ViZzMSvaFs).

Overall assessment:
The majority of the evidence described in this AOP are derived for either human (mostly in vitro) or mice (in vivo and in vitro) studies. There are recognized differences between mouse and human PPARα signaling and responses from the literature, however, for our specific KEs, the responses among species are relatively well conserved. Therefore, we have reasonable confidence that the AOP provides reliable confidence for human health assessment. The AOP also has the potential to support ecotoxicological assessment if there is reasonable confidence that the KEs are conserved in the species of interest. The risk for this AOP is expected to be exacerbated during fasting, starvation and/or sub-optimal nutrition where interference with PPARα signaling is likely to contribute synergistically toward decreased exercise performance in the short-term and drive body-weight loss in long-term exposures. The molecular responses from the MIE through KE4 are very well characterized in the literature for human and mouse. KE5 and KE6 have fairly strong support from the literature, however the KER between them, especially stemming back to the MIE remains the largest data gap within the AOP. Finally, the connection between KE6 and the AO is intuitive and well established in the literature. Overall, the AOP is biologically plausible with logical order where AO is likely to be exacerbated when nutrition is suboptimal.
Regarding the use of the AOP for chemical safety assessment, the AOP should have relevance for any chemical observed to inhibit PPARα signaling. Additionally, the manifestation and severity of the AO is expected to occur predominantly in chronic exposures, especially in nutritionally stressed populations. There is much left to learn about what chemical structures are likely to antagonistically bind to PPARα before quantitative structure-activity relationships (QSARs) can be developed to predict binding / antagonistic effects.

Domain of applicability:
The majority of the evidence described in this AOP are derived for either human (mostly in vitro) or mice (in vivo and in vitro) studies. There are recognized differences between mouse and human PPARα signaling and responses from the literature, however, for our specific KEs, the responses among species are relatively well conserved. Therefore, we have reasonable confidence that the AOP provides reliable confidence for human health assessment. The AOP also has the potential to support ecotoxicological assessment if there is reasonable confidence that the KEs are conserved in the species of interest.

Essentiality of the key events:
Rationale for essentiality calls:
- MIE: PPARα, Binding of antagonist: Regarding the present MIE, molecules can bind to the PPARα regulatory complex affecting the binding of co-activators and co-repressors. Specifically designed molecules such as the PPARα antagonists GW6471 can bind to PPARα selectively recruiting binding of co-repressors to the PPARα nuclear signaling complex (Xu et al 2002).
- Key Event 1: PPAR alpha co-repressor, Increased - The binding of co-repressors to the PPARα signaling complex suppresses nuclear signaling and thus downstream transcription of PPARα-regulated genes (Liu et al 2008). GW6471 binding to the co-repressor is reversible thus allowing the co-repressor to leave the ligand binding domain of PPARα, restoring normal function (Xu et al 2002).
- Key Event 2: PPARalpha transactivation of gene expression, Decreased - As described in a variety of reviews, PPARalpha represents a master regulator of energy metabolism which specifically promotes fatty oxidation for energy production & distribution (Evans et al 2004, Kersten 2014, Lefebvre et al 2006, Desvergne and Wahili 1999, Mirza et al 2019). Both PPARalpha knock outs and PPARalpha antagonism decreased transcriptional expression of gene targets involved in peroxisomal fatty acid beta oxidation (Kersten et al 1999, Desvergne and Wahili 1999, Janssen et al 2015), mitochondrial fatty acid beta oxidation (Brandt et al 1998; Mascaro et al 1998, Kersten 2014), and ketogenesis (Sengupta et al 2010, Desvergne and Wahli 1999, Kersten 2014).
- Key Event 3: Fatty Acid Beta Oxidation, Decreased – This key event is essential for deriving metabolic energy from fatty acid substrates thus supporting a large component of overall organismal energy demands (Evans et al 2004, Kersten 2014, Desvergne and Wahili 1999). Very long chain fatty acids (>C20) are metabolized in the peroxisome and short, medium and long chain fatty acids (<C20) are catabolized by mitochondrial beta-oxidation. PPARalpha regulates nearly every enzymatic step in the uptake as well as the oxidative breakdown of acyl-CoAs to acetyl-CoA (Kersten 2014). The acetyl-CoA monomers serve as fundamental units for metabolic energy production (ATP) via the citric acid cycle followed by electron-transport chain mediated oxidative phosphorylation (Nelson and Cox, 2000A) as well as serve as the fundamental units for energy storage via gluconeogenesis (Nelson and Cox, 2000B) and lipogenesis (Nelson and Cox, 2000C). PPARalpha knockout studies have demonstrated impaired mitochondrial fatty acid oxidation leading to fatty acid accumulation in the liver (Badmann et al 2007) as well as an inability to meet systemic energy demands (Kersten et al, 1999).
- Key Event 4: Ketogenesis (production of ketone bodies), decreased - The liver represents a key organ involved in systemic energy distribution given its ability to synthesize glucose (an ability shared only with the kidney, Gerich et al 2001) as well as its exclusive role in the generation of ketone bodies (Cahill 2006, Sengupta et al 2010, Kersten 2014). This is especially important for the metabolic energy needs of the brain which can only use glucose and the ketone body, β-hydroxybutyrate for cellular energy production (Cahill 2006, Owen 2005, Kersten 2014). Therefore, ketogenesis is critical to supporting general systemic energy homeostasis in fasting events (Cahill 2006, Evans et al 2004, Sengupta et al 2010). Interference with ketogenesis, for example by PPARα inhibition, has been demonstrated to inhibit β-hydroxybutyrate production (measured in serum) during fasting events in mice (Le May et al 2000, Badman et al 2007, Potthoff 2009, Sengupta et al 2010) and cause hypoketonemia (Muoio et al 2002). The Badman et al (2007) study indicated that metabolism of fatty acid substrates (measured as liver triglycerides) that would otherwise contribute to β-hydroxybutyrate production was additionally inhibited under PPARα knockout.
- Key Event 5: Circulating Ketone Bodies, Not Increased - Physiological studies of the progression of human starvation have identified that the preferred metabolic fuel is glucose in the fed state and progressing through two days of fasting, afterward ketone bodies become increasingly important for meeting energy demands (Cahill 2006, Owen et al 2005). Substrates derived from carbohydrates, fats and protein can contribute to gluconeogenesis (Cahill 2006, Gerich et al 2001) whereas substrates derived from fatty acids are the primary contributors to ketogenesis (Desvergne and Wahli 1999). Cahill (2006) and colleagues have demonstrated the importance of ketone body production, especially β-hydroxybutyrate, for maintaining energy homeostasis during starvation by serving as an alternative substrate to glucose for providing energy to the brain in the starvation state (Cahill 2006). Interference with ketogenesis, for example by PPARα inhibition, has been demonstrated to inhibit β-hydroxybutyrate production (measured in serum) during fasting events in mice (Badman et al 2007, Potthoff 2009). Related to this observation, PPARα-knockout mice reached exhaustion sooner than wild types in an exercise challenge which corresponded with significantly decreased β-hydroxybutyrate in serum indicating hypoketonemia in PPARα-knockout mice versus wild types (Muoio et al 2002). Under normal conditions, activated ketogenesis occurring during fasting events is rapidly deactivated when blood glucose concentrations increase to normal levels and resultant elevated circulating ketone bodies are reduced correspondingly (Cahill 2006).
- Key Event 6: Catabolism of Muscle Protein, Increased - After two to three days of fasting in humans, dietary glucose has been long-since expended and contribution to blood glucose from glycogen metabolism is reduced to zero (Cahill 2006). At this point, about two fifths of fatty acid metabolism in the whole body is dedicated to hepatic ketogenesis, largely in support of the energy demands of the brain, however the brain is still significantly supported by glucose derived from gluconeogenesis (Cahill 2006). As fatty acid stores are depleted, gluconeogenesis from other substrates becomes increasingly important including muscle protein catabolism in situ for supporting muscle function as well as releasing glutamine (Marliss et al 1971) and alanine (Felig et al 1970A) which can be recycled to glucose by gluconeogenesis in the kidney (Goodman et al 1966, Kashiwaya et al 1994, Cahill 2006). In prolonged starvation events, the catabolism of muscle protein for gluconeogenesis in order to support systemic energy needs results in loss of muscle mass which contributes to loss of overall body weight. This loss is rapidly reversible upon input of alternative metabolic fuel for example by nutrient assimilation from feeding.
- Adverse Outcome: Loss of body weight - If caloric intake is less than caloric use over time, an individual will lose body weight. Dynamic energy budget theory has provided useful insights on how organisms take up, assimilate and then allocate energy to various fundamental biological processes including maintenance, growth, development and reproduction (Nisbet et al 2000). Regarding energy allocation, somatic maintenance must first be met before then growth may occur, followed by maturation and then finally, surplus energy is dedicated to reproduction (Nisbet et al 2000). The influence of PPARalpha on systemic energy metabolism and energy homeostasis has been broadly established (see reviews by Kersten 2014, Evans et al 2004, Desvergne and Wahli 1999). PPARalpha has been demonstrated to play a critical role in stimulating fatty acid oxidation and ketogenesis during fasting resulting in increased ketone body levels in plasma (Badman et al 2007, Kersten 2014) a response that is eliminated in PPARalpha knockout mice (Badman et al 2007, Sanderson et al 2010). Kersten et al (1999) and Badman et al (2007) demonstrated that PPARalpha-null mice were unable to actively mobilize fatty acid oxidation, and further, Kersten et al (1999) demonstrated that these mice were unable to meet energy demands during fasting and leading to hypoglycemia, hyperlipidemia, hypoketonemia and fatty liver. Observations from toxicological and toxicogenomic research have implicated nitrotoluenes as potential PPAR antagonists in birds (Rawat et al 2010), rats (Deng et al 2011) and mice (Wilbanks et al 2014), an effect that additionally corresponded with weight loss in rats (Wilbanks et al 2014) and body weight loss, loss of muscle mass and emaciation in birds (Quinn et al 2007). These combined results indicate that inhibition of PPARalpha signaling and the resultant decrease in fatty acid oxidation and ketogenesis can detrimentally impair systemic energy budgets leading to starvation-like effects and resultant weight loss. In the absence of PPARalpha knockout, and upon removal of PPARalpha antagonist dosing, normal bioenergetic physiology can potentially be attained.

Weight of evidence:
"'Biological Plausibility"'
Binding of molecules to peroxisome proliferator-activated receptor α (PPARα) can cause either agonistic (i.e. GW409544) or antagonistic (i.e. GW6471) signaling depending on molecular structure (Xu et al 2001, Xu et al 2002). A well described mode of antatonistic binding by GW6471 demonstrates that the molecule can bind to the PPARα ligand binding domain causing conformational changes that induce increased affinity to co-repressors which decrease PPARα nuclear signaling (Xu et al 2002) representing the MIE for this AOP.
The transcription co-repressors, silencing mediator for retinoid and thyroid hormone receptors (SMRT) and nuclear receptor co-repressor (N-CoR) have been observed to compete with transcriptional co-activators for binding to nuclear receptors (including PPARα) thus suppressing basal transcriptional activity (Nagy et al 1999, Xu et al 2002). Regarding the KE1, the binding of co-repressors such as the SMRT and N-CoR to PPARα is reinforced by the MIE, which blocks the AF-2 helix from adopting the active conformation, as demonstrated in x-ray crystallography results presented in Xu et al (2002). Thus, molecules that bind to PPARα that can enhance co-repressor binding act as PPARα antagonists.
Given that PPARα trans-activation induces catabolism of fatty acids, this signaling pathway has been broadly demonstrated to play a key role in energy homeostasis (Kersten 2014, Evans et al 2004, Desvergne and Wahli 1999). In fact, PPARα regulates expression of genes encoding nearly every enzymatic step of fatty acid catabolism including fatty acid uptake into cells, fatty acid activation to acyl-CoAs, the release of cellular energy from fatty acids through the oxidative breakdown of acyl-CoAs to acetyl-CoA, and in starvation conditions, the repackaging of Acetyl-CoA substrates into ketone bodies (Kersten 2014, Desvergne and Wahli 1999, Evans et al 2004, Sengupta et al 2010).
A large body of research demonstrated that PPARα nuclear signaling directly controls transcriptional expression for genes catalyzing peroxisomal beta-oxidation of very long chain fatty acids (>20C), mitochondrial beta-oxidation of short, medium and long chain fatty acids (<20C), and ketogenesis (as reviewed in Kersten 2014, Evans et al 2004, Desvergne and Wahli 1999, Sanderson et al 2010, McMullen et al 2014, Rakhshandehroo et al 2009).
Peroxisomal beta-oxidation reactions shorten very long chain fatty acids from dietary sources releasing acetyl-CoA subunits (a primary metabolic fuel source) and shortened-chain fatty acids that can subsequently be catabolized by mitochondrial fatty acid beta oxidation reaction (as reviewed in Kersten et al 2014 and Desvergne and Wahli 1999). Fatty acids shortened via peroxisomal beta-oxidation as well as fatty acids released from adipose tissue stores can be catabolized in mitochondrial beta-oxidation reactions to acetyl-CoA, NADH and ATP (Aoyama et al 1998). Within the mitochondria, the acetyl-CoA substrates can be used to maximize ATP production through full substrate oxidation via the citric acid cycle followed by oxidative phosphorylation by the electron transport chain (Nelson and Cox 2000A, Desvergne and Wahli 1999). This demonstrates the importance of PPARα signaling for inducing cellular energy release from fatty acids.
Blocking PPARα signaling has been shown to inhibit expression of transcripts / enzymes involved in both peroxisomal and mitochondrial beta-oxidation causing impaired fatty acid catabolism, fatty acid accumulation in the liver and impaired cellular energy state during fasting events (Badman et al 2007, Kersten et al 1999).
During periods of fasting, acetyl-CoA generated during either peroxisomal or mitochondrial beta-oxidation of fatty acids in the liver can each contribute to ketogenesis (Kersten 2014, Sengupta 2010). The liver represents a key organ involved in systemic energy distribution given its ability to synthesize glucose and catalyze the formation of ketone bodies, especially β-hydroxybutyrate, via ketogenesis (Cahil 2006, Kersten 2014). β-hydroxybutyrate is especially important for the metabolic energy needs of the brain which is unable to utilize fatty acids for cellular energy production (Owen 2005, Kersten 2014) as well as supporting general systemic energy homeostasis in fasting events (Cahil 2006, Evans et al 2004).
Not only does PPARα signaling stimulate the release of cellular energy from fatty acids, it also regulates the transcription of enzymes that catalyze the repackaging of that cellular energy to ketone bodies via ketogenesis (Sengupta et al 2010, Desvergne and Wahli 1999). Inhibition of PPARα signaling has been demonstrated to inhibit transcriptional expression of genes that catalyze ketogenesis as well as ketone body production (Badman et al 2007, Potthoff 2009, Sengupta 2010) affecting circulating levels of ketone bodies for systemic use.
Kersten et al (1999) demonstrated that PPARα is induced in fasted mice mobilizing the oxidation of fatty acids for energy production. In that study, PPARα-null mice did not actively induce fatty acid oxidation or ketogenesis leaving the mice unable to meet energy demands during fasting and leading to hypoglycemia, hyperlipidemia, hypoketonemia and fatty liver. In such energy deficits, muscle protein catabolism is induced where the amino acids glutamine and alanine serve as substrates for gluconeogenesis in the kidney to supplement cellular energy production / distribution (Cahill 2006, Marliss et al 1971, Felig et al 1970A, Goodman et al 1966, Kashiwaya et al 1994).
PPARα knockout resulted in important organism-level responses including quicker onset of exhaustion compared to wild type mice in exercise trials where PPARα-K/Os exhibited hypoketonemia (Muoio et al 2002). Additionally, animals exposed to pollutants (nitrotoluenes) that act as partial PPARα antagonists had decreased exercise endurance (Wilbanks et al 2014), showed body weight loss (Wilbanks et al 2014, Quinn et al 2007) and displayed loss of muscle mass (Quinn et al 2007).
In general, if caloric intake is less than caloric use over time, an individual will lose body weight. This is a basic principle in human dieting as well as an important principle related to individual health and ecological fitness of animal populations.
Dynamic energy budget theory has provided useful insights on how organisms take up, assimilate and then allocate energy to various fundamental biological processes including maintenance, growth, development and reproduction (Nisbet et al 2000). Regarding energy allocation, somatic maintenance must first be met before then growth may occur, followed by maturation and then finally, surplus energy is dedicated to reproduction (Nisbet et al 2000).
As an example of the importance of energy allocation to ecological fitness, a review by Martin et al (1987) demonstrated that energy availability (availability of food) was the predominant limiting factor in reproductive success and survival for both young and parents in a broad life history review for bird species. This is a likely scenario for many organisms.
"'Concordance of dose-response relationships:"'
Dose-response relationships have been developed for GW6471 and the relative binding of PPARα co-repressors and co-activators to the PPARα nuclear signaling complex where the proportion of co-repressors increases dramatically with increasing GW6471 concentration (Xu et al 2002). Correspondingly, the relative activity of PPARα decreased to zero with increasing GW6471 concentrations (Xu et al 2002). Additionally, recent observations of PPARα antagonism by nitrotoluenes have demonstrated dose-response relationships for PPARα nuclear signaling inhibition in human in vitro investigations which corresponded with dose-responsive decreases in transcriptional expression of genes involved in lipid metabolism pathways (Wilbanks et al 2014, Gust et al 2015). These results corresponded with a dose-responsive relationship where increasing nitrotoluene dose caused decreased muscle mass, decreased body weight and increased emaciation in chronic dosing studies (Quinn et al 2007).
"'Temporal concordance among the key events and adverse effect:"'
Co-repressor binding was observed prior to inhibition of PPARα signaling (Xu et al 2002). PPARα knock out nullifies downstream expression of transcripts for genes involved in peroxisomal beta-oxidation of fatty acids, mitochondrial beta-oxidation of fatty acids, and ketogenesis pathways relative to wild types (Kersten et al 2014). Peroxisomal beta-oxidation of very long chain fatty acids into long chain fatty acids occurs prior to import into mitochondria and progression of mitochondrial beta-oxidation (Lazarow 1978, Kersten 2014). Mitochondrial beta-oxidation of long chain fatty acids occurs prior to generation of ketone bodies via ketogenesis (Sengupta et al 2010, Badman et al 2007). Ketogenesis occurs prior to increases in circulating ketone bodies (Sengupta et al 2010, Badman et al 2007, Cahill 2006). Increases in circulating ketone bodies can be observed prior to loss of muscle mass to muscle-protein catabolism given that this linkage is not directly connected. Muscle protein catabolism derives amino acids that are recycled to glucose via renal gluconeogenesis (Goodman et al 1966, Kashiwaya et al 1994, Cahill 2006). Catabolism of muscle protein occurs prior to body weight loss (Quinn et al 2007).
"'Consistency:"'
The transcription co-repressors, silencing mediator for retinoid and thyroid hormone receptors (SMRT) and nuclear receptor co-repressor (N-CoR) competition with transcriptional co-activators for binding to nuclear receptors (including PPARα) has been observed in humans as well as yeast (Nagy et al 1999) suggesting broad taxonomic applicability for this MIE. The evidence of PPARα as a regulator of fatty acid metabolism is well described in the literature (for example, Kersten 2014, Evans 2004, Desvergne and Wahili 1999), and is consistent across many species including human, mouse, rat, Northern bobwhite, fathead minnow and carp (Kersten et al 1999, Kersten 2014, Wintz et al 2006, Gust et al 2015, Deng et al 2011, Wilbanks et al 2014, Xu and Jing, 2012). Inhibition of PPARα via gene knockout or treatment with PPARα antagonist consistently results in deceased fatty acid metabolism with indicators of increased serum triglycerides, fatty livers and steatosis (Kersten 2014, Evans 2004, Desvergne and Wahili 1999, Kersten et al 1999, Wintz et al 2006, Deng et al 2011). Given PPARα’s central role in systemic energy metabolism, studies of PPARα antagonism have shown decreased potential for sustaining energy needs of the organism (Kersten et al 1999) leading to decreased exercise performance (Muoio et al 2002, Wilbanks et al 2014) and weight loss (Wilbanks et al 2014, Quinn et al 2007). Research thus far suggest that the PPARα transcriptional regulation pathway as well as the metabolic pathways for which PPARα acts as a regulator indicates that the progression of key events through to the adverse outcome will tend to be evolutionarily conserved for within mammals and likely across animal phyla.
"'Uncertainties, inconsistencies, and data gaps:"'
A critical data gap regarding this AOP is an absence of studies that have investigated the effects null mutants for ketogenesis on the physiology and individual performance during long term starvation relative to wild type individuals. Additionally, knowledge about feedback mechanisms between ketogenesis vs gluconeogenesis would be beneficial for interpreting systemic energy metabolism. Regarding the antagonistic action of nitrotoluenes on PPARalpha nuclear signaling (Wilbanks et al 2014, Gust et al 2015), receptor-binding assays would be beneficial to determine if this class of chemicals is binding the SMRT and N-CoR co-repressors, similar to the antagonistic action of GW6471 (Xu et al 2002).

Quantitative considerations:
Given the complex nature of PPARalpha’s functioning within a multi-subunit transcription factor regulating the transcriptional expression of a multitude of genes that facilitate lipid metabolism, to our knowledge, the relationship between PPARalpha signaling and individual gene expression has not yet been quantitatively modeled. However, the gene regulatory networks structure is well established (KEGG Pathway, map03320) and numerous empirical observations of the positive relationship between PPARalpha signaling with transcript expression and downstream metabolic pathways (Kersten 2014, Desvergne and Wahli 1999), there is opportunity to develop a quantitative gene signaling model for this system. For peroxisomal and mitochondrial fatty acid beta-oxidation pathways and ketogenesis, a variety of enzyme kinetics information is available for modeling (see reviews by Kersten 2014, Desvergne and Wahli 1999) as well as basic knowledge of the reaction stoichiometry of each metabolic reactions that can contribute to metabolic energy substrates for systemic use. Resultant models should be integrated with the work of Kashiwaya et al (1994) who have developed a detailed quantitative model for the metabolic flux of glucose including the influence of ketone bodies and insulin action on the dynamics of glycolysis versus gluconeogenesis. Dynamic energy budget (DEB) models (Nisbet et al 2000) have strong utility for integrating the dynamics of energy input and allocation to organismal processes of importance for characterizing/predicting the condition of the individual (ie. growth and maturation) as well as population-level responses (ie. allocation of energy to reproduction). DEB modeling has great potential for integrating suborganismal processes into individual and population level outcomes (Ananthasubramaniam et al 2015) and could serve to integrate data from dose-responsive relationships among PPARalpha antagonistic nitrotoluenes and fatty acid metabolism, muscle loss and body weight loss (Rawat et al 2010, Deng et al 2011, Wilbanks et al 2014, Quinn et al 2007, Xu and Jin 2012) thus supporting development of a semi-quantitative or quantitative AOP.

Potential applications:
The present AOP may require additional conditions to be fully manifested. The risk for this AOP is expected to be exacerbated during fasting, starvation and/or sub-optimal nutrition where interference with PPARα signaling is likely to contribute synergistically toward decreased exercise performance and increased body-weight loss.

References:
Ananthasubramaniam B, McCauley E, Gust KA, Kennedy AJ, Muller EB, Perkins EJ, Nisbet RM: Relating suborganismal processes to ecotoxicological and population level endpoints using a bioenergetic model. Ecol Appl 2015, 25(6):1691-1710.
Aoyama, T., Peters, J.M., Iritani, N., Nakajima, T., Furihata, K., Hashimoto, T., et al., 1998. Altered constitutive expression of fatty acid-metabolizing enzymes in mice lacking the peroxisome proliferator-activated receptor alpha (PPARalpha). Journal of Biological Chemistry 273:5678e5684.
Badman MK, Pissios P, Kennedy AR, Koukos G, Flier JS, Maratos-Flier E: Hepatic fibroblast growth factor 21 is regulated by PPARalpha and is a key mediator of hepatic lipid metabolism in ketotic states. Cell metabolism 2007, 5(6):426-437.
Brandt JM, Djouadi F, Kelly DP: Fatty acids activate transcription of the muscle carnitine palmitoyltransferase I gene in cardiac myocytes via the peroxisome proliferator-activated receptor alpha. J Biol Chem 1998, 273(37):23786-23792.
Cahill Jr., G.F., 2006. Fuel metabolism in starvation. Annual Review of Nutrition 26:1e22.
Collier ZA, Gust KA, Gonzalez-Morales B, Linkov I, Perkins EJ (Eligible for publication, pending revisions) A Weight of Evidence Assessment Approach for Adverse Outcome Pathways. Regul Toxicol Pharm.
Deng Y, Johnson DR, Guan X, Ang CY, Ai J, Perkins EJ (2010) In vitro gene regulatory networks predict in vivo function of liver. BMC Systems Biology 4:153.
Deng, Y., Meyer, S. A., Guan, X., Escalon, B. L., Ai, J.,Wilbanks, M.S., Welti, R., Garcia-Reyero, N. and Perkins, E. J. (2011) Analysis of common and specific mechanisms of liver function affected by nitrotoluene compounds. PLoS One 6, e14662.
Desvergne B, Wahli W (1999) Peroxisome proliferator-activated receptors: nuclear control of metabolism. Endocrine Reviews 20(5): 649-688.
Evans RM, Barish GD, Wang YX: PPARs and the complex journey to obesity. Nat Med 2004, 10(4):355-361.
Feige, J.N., Gerber, A., Casals-Casas, C., Yang, Q., Winkler, C., Bedu, E., Bueno, M., Gelman, L., Auwerx, J., Gonzalez, F.J., Desvergne, B., 2010. The pollutant diethylhexyl phthalate regulates hepatic energy metabolism via species-specific PPARalpha-dependent mechanisms. Environ. Health Perspect. 118, 234-241.
Felig P, Pozefsky T, Marliss E, Cahill GF, Jr.: Alanine: key role in gluconeogenesis. Science 1970A, 167(3920):1003-1004.
Felig P, Marliss E, Pozefsky T, Cahill GF, Jr.: Amino acid metabolism in the regulation of gluconeogenesis in man. Am J Clin Nutr 1970B, 23(7):986-992.
Gerich JE, Meyer C, Woerle HJ, Stumvoll M: Renal gluconeogenesis: its importance in human glucose homeostasis. Diabetes Care 2001, 24(2):382-391.
Goodman AD, Fuisz RE, Cahill GF: Renal gluconeogenesis in acidosis, alkalosis, and potassium deficiency: its possible role in regulation of renal ammonia production. J Clin Invest 1966, 45(4):612-619.
Gust KA, Nanduri B, Rawat A, Wilbanks MS, Ang CY, Johnson DR, Pendarvis K, Chen X, Quinn Jr. MJ, Johnson MS, Burgess SC, Perkins EJ (2015) Systems Toxicology Identifies Mechanistic Impacts of 2-amino-4,6-dinitrotoluene (2A-DNT) Exposure in Northern Bobwhite. BMC Genomics. In Press.
Ide T, Shimano H, Yoshikawa T, Yahagi N, Amemiya-Kudo M, Matsuzaka T, Nakakuki M, Yatoh S, Iizuka Y, Tomita S, et al (2003) Cross-talk between peroxisome proliferator-activated receptor (PPAR) alpha and liver X receptor (LXR) in nutritional regulation of fatty acid metabolism. II. LXRs suppress lipid degradation gene promoters through inhibition of PPAR signaling. Mol Endocrinol 17(7):1255-1267.
Janssen, A.W., Betzel, B., Stoopen, G., Berends, F.J., Janssen, I.M., Peijnenburg, A.A., Kersten, S., 2015. The impact of PPARalpha activation on whole genome gene expression in human precision cut liver slices. BMC Genomics 16, 760.Kashiwaya Y, Sato K, Tsuchiya N, Thomas S, Fell DA, Veech RL, Passonneau JV: Control of glucose utilization in working perfused rat heart. J Biol Chem 1994, 269(41):25502-25514.
Kersten S. 2014. Integrated physiology and systems biology of PPARalpha. Molecular Metabolism 2014, 3(4):354-371.
Kersten S, Seydoux J, Peters JM, Gonzalez FJ, Desvergne B, Wahli W: Peroxisome proliferator-activated receptor alpha mediates the adaptive response to fasting. J Clin Invest 1999, 103(11):1489-1498.
Lazarow PB: Rat liver peroxisomes catalyze the beta oxidation of fatty acids. J Biol Chem 1978, 253(5):1522-1528.
Le May et al., 2000. Reduced hepatic fatty acid oxidation in fasting PPARK null mice is due to impaired mitochondrial hydroxymethylglutaryl-CoA synthase gene expression. FEBS Lett. 475: 163-166.
Lefebvre P, Chinetti G, Fruchart J-C, Staels B (2006) Sorting out the roles of PPARα in energy metabolism and vascular homeostasis. Journal of Clinical Investigation, 116(3), 571–580.
Liu, M.H., Li, J., Shen, P., Husna, B., Tai, E.S., Yong, E.L., 2008. A natural polymorphism in peroxisome proliferator-activated receptor-alpha hinge region attenuates transcription due to defective release of nuclear receptor corepressor from chromatin. Mol. Endocrinol. 22, 1078-1092.
Marliss EB, Aoki TT, Pozefsky T, Most AS, Cahill GF: Muscle and splanchnic glutamine and glutamate metabolism in postabsorptive and starved man. J Clin Invest 1971, 50(4):814-817.
Martin TE: Food as a limit on breeding birds: a life-history perspective. Annu Rev Ecol Syst 1987:453-487.
Mascaró C, Acosta E, Ortiz JA, Marrero PF, Hegardt FG, Haro D: Control of human muscle-type carnitine palmitoyltransferase I gene transcription by peroxisome proliferator-activated receptor. J Biol Chem 1998, 273(15):8560-8563.
McMullen, P.D., Bhattacharya, S., Woods, C.G., Sun, B., Yarborough, K., Ross, S.M., Miller, M.E., McBride, M.T., LeCluyse, E.L., Clewell, R.A., Andersen, M.E., 2014. A map of the PPARalpha transcription regulatory network for primary human hepatocytes. Chem. Biol. Interact. 209, 14-24.
Muoio, D.M., MacLean, P.S., Lang, D.B., Li, S., Houmard, J.A., Way, J.M., Winegar, D.A., Corton, J.C., Dohm, G.L., Kraus, W.E., 2002. Fatty acid homeostasis and induction of lipid regulatory genes in skeletal muscles of peroxisome proliferator-activated receptor (PPAR) alpha knock-out mice. Evidence for compensatory regulation by PPAR delta. J. Biol. Chem. 277, 26089-26097.
Nagy L, Kao H-Y, Love JD, Li C, Banayo E, Gooch JT, Krishna V, Chatterjee K, Evans RM, Schwabe JWR: Mechanism of corepressor binding and release from nuclear hormone receptors. Genes Dev 1999, 13(24):3209-3216.
Nelson DL, Cox MM 2000A. The Citric Acid Cycle. Lehninger Principles of Biochemistry. 3rd Edition. Worth Publishers. New York, NY. p567-592.
Nelson DL, Cox MM 2000B. Carbohydrate Biosynthesis. Lehninger Principles of Biochemistry. 3rd Edition. Worth Publishers. New York, NY. p722-764.
Nelson DL, Cox MM 2000C. Lipid Biosynthesis. Lehninger Principles of Biochemistry. 3rd Edition. Worth Publishers. New York, NY. p770-814.
Nisbet R, Muller E, Lika K, Kooijman S: From molecules to ecosystems through dynamic energy budget models. J Anim Ecol 2000, 69(6):913-926.
Owen OE: Ketone bodies as a fuel for the brain during starvation. Biochem Mol Biol Educ 2005, 33(4):246-251.
Potthoff MJ, Inagaki T, Satapati S, Ding X, He T, Goetz R, Mohammadi M, Finck BN, Mangelsdorf DJ, Kliewer SA et al: FGF21 induces PGC-1α and regulates carbohydrate and fatty acid metabolism during the adaptive starvation response. Proceedings of the National Academy of Sciences 2009, 106(26):10853-10858.
Quinn MJ Jr, Bazar MA, McFarland CA, Perkins EJ, Gust KA, Gogal Jr RM, Johnson MS (2007) Effects of subchronic exposure to 2,6-dinitrotoluene in the northern bobwhite (Colinus virginianus). Environmental Toxicology and Chemistry 26(10):2202-2207.
Rakhshandehroo, M., Hooiveld, G., Muller, M., Kersten, S., 2009. Comparative analysis of gene regulation by the transcription factor PPARalpha between mouse and human. PLoS One 4, e6796.
Rawat A, Gust KA, Deng Y, Garcia-Reyero N, Quinn MJ, Jr., Johnson MS, Indest KJ, Elasri MO, Perkins EJ (2010) From raw materials to validated system: the construction of a genomic library and microarray to interpret systemic perturbations in Northern bobwhite. Physiological Genomics 42(2):219-235.
Sanderson, L.M., Boekschoten, M.V., Desvergne, B., Muller, M., Kersten, S., 2010. Transcriptional profiling reveals divergent roles of PPARalpha and PPARbeta/delta in regulation of gene expression in mouse liver. Physiological Genomics 41:42e52.
Sengupta S, Peterson TR, Laplante M, Oh S, Sabatini DM: mTORC1 controls fasting-induced ketogenesis and its modulation by ageing. Nature 2010, 468(7327):1100-1104.
Wang YX: PPARs: diverse regulators in energy metabolism and metabolic diseases. Cell Res 2010, 20(2):124-137.
Wilbanks, M., Gust, K.A., Atwa, S., Sunesara, I., Johnson, D., Ang, C.Y., Meyer., S.A., and Perkins, E.J. 2014. Validation of a genomics-based hypothetical adverse outcome pathway: 2,4-dinitrotoluene perturbs PPAR signaling thus impairing energy metabolism and exercise endurance. Toxicological Sciences. 141(1):44-58.
Wintz, H., Yoo, L. J., Loguinov, A., Wu, Y., Steevens, J. A., Holland, R. D., Beger, R. D., Perkins, E. J., Hughes, O. and Vulpe, C. D. (2006) Gene expression profiles in fathead minnow exposed to 2,4-DNT correlation with toxicity in mammals. Toxicol. Sci. 94, 71–82.
Wolfrum C, Borrmann CM, Borchers T, Spener F (2001) Fatty acids and hypolipidemic drugs regulate peroxisome proliferator-activated receptors alpha - and gamma-mediated gene expression via liver fatty acid binding protein: a signaling path to the nucleus. Proc Natl Acad Sci USA 98(5):2323-2328.
Xu HE, Lambert MH, Montana VG, Plunket KD, Moore LB, Collins JL, Oplinger JA, Kliewer SA, Gampe RT, McKee DD et al 2001 Structural determinants of ligand binding selectivity between the peroxisome proliferator-activated receptors. Proceedings of the National Academy of Sciences 98(24):13919-13924.
Xu HE, Stanley TB, Montana VG, Lambert MH, Shearer BG, Cobb JE, McKee DD, Galardi CM, Plunket KD, Nolte RT et al: Structural basis for antagonist-mediated recruitment of nuclear co-repressors by PPAR[alpha]. Nature 2002, 415(6873):813-817.
Xu, J. and Jing, N. (2012) Effects of 2,4-dinitrotoluene exposure on enzyme activity, energy reserves and condition factors in common carp (Cyprinus carpio). J. Hazard. Mater. 203–204, 299–307.